# Linagliptin
KEGG drug group DG03274

Class
- Antidiabetic agent
- DG02044  Hypoglycemic agent
- DG01601  DPP-4 inhibitor

Members
- D09566  Linagliptin (JAN/USAN/INN)  <JP/US>
- D12703  Linagliptin hydrate (JAN)

Comment
- ATC code: A10BH05
